Isomaltose
Homo sapiens, Comparative Toxicogenomics Database, MeSH D007534

Effects on cell and tissue processes:
- [bufalin affects carbohydrate metabolic process] which results in increased abundance of Isomaltose, in A549 Cells (PMID 36924737)
